Reaction: ATP + 2 H2O + 5-Oxo-L-proline <-> ADP + Phosphate + L-Glutamate (SABIO-RK)

Sus scrofa: 5-oxoprolinase (ATP-hydrolysing) (EC 3.5.2.9). Source: Kinetic parameters and tissue distribution of 5-oxo-L-prolinase determined by a fluorimetric assay (PMID 10078874).
  ATP + H2O + 5-Oxo-L-proline => L-Glutamate + ADP + Phosphate; tissue kidney; rate law Michaelis-Menten; pH 7.8, 37 °C; concentration(ATP) 0.005 M, concentration(5-Oxo-L-proline) 1e-06 to 0.0003 M, Vmax 4.639e-08 ± 1.667e-09 M s^-1, Km(5-Oxo-L-proline) 5.11e-05 ± 5e-06 M
  ATP + H2O + 5-Oxo-L-proline => ADP + Phosphate + L-Glutamate; tissue kidney; concentration(5-Oxo-L-proline) 0.0025 M, specific enz. activity 1.783e-07 katal g^-1, concentration(ATP) 0.005 M
  5-Oxo-L-proline + ATP + H2O => ADP + L-Glutamate + Phosphate; tissue liver; specific enz. activity 1.967e-07 katal g^-1, concentration(5-Oxo-L-proline) 0.0025 M, concentration(ATP) 0.005 M
  H2O + ATP + 5-Oxo-L-proline => L-Glutamate + ADP + Phosphate; tissue heart; specific enz. activity 2.233e-07 katal g^-1, concentration(5-Oxo-L-proline) 0.0025 M, concentration(ATP) 0.005 M
  ATP + 5-Oxo-L-proline + H2O => ADP + L-Glutamate + Phosphate; tissue brain; concentration(ATP) 0.005 M, concentration(5-Oxo-L-proline) 0.0025 M, specific enz. activity 7.167e-08 katal g^-1
  H2O + ATP + 5-Oxo-L-proline => L-Glutamate + ADP + Phosphate; tissue brain; concentration(5-Oxo-L-proline) 0.0025 M, specific enz. activity 1.067e-07 katal g^-1, concentration(ATP) 0.005 M
  H2O + 5-Oxo-L-proline + ATP => ADP + Phosphate + L-Glutamate; tissue brain; concentration(5-Oxo-L-proline) 0.0025 M, specific enz. activity 2.233e-07 katal g^-1, concentration(ATP) 0.005 M